Pathway figure: JA biosynthesis and signaling pathway
Paper: Jasmonate: A Hormone of Primary Importance for Temperature Stress Response in Plants. Meiling Wang, et al. Plants (Basel). 2023 Dec;12(24). PMC10748343, F1

Caption: JA biosynthesis and signaling pathway. (A) A simplified JA biosynthesis pathway from α-linolenic acid (α-LeA). JA and its derivatives are produced from α-LeA through several sequential steps, which are catalyzed by lipoxygenase (LOX), allene oxide synthase (AOS), and allene oxide cyclase (AOC) in plastids; OPDA reductase (OPR) in peroxisomes; and jasmonate-amido synthetase (JAR1) and jasmonate methyl transferase (JMT) in the cytoplasm. (B) A simplified JA signaling pathway. Three main components are involved in JA signaling: the COI receptor, the JAZ repressor, and the MYC2 transcription factor
